YNCO0011W (SGD:S000006687)
Organism: Saccharomyces cerevisiae S288C
Type: Gene Ontology causal activity model

Annotated activities:
- YNCO0011W acts in translational elongation [curator inference: PMID 9023104]
- YNCO0011W has triplet codon-amino acid adaptor activity [match to sequence model: PMID 9023104]
Other statements:
- YNCO0011W (located in cytosol) [curator inference: PMID 9023104]